Curated chemical-gene interactions, Comparative Toxicogenomics Database
Organism: Homo sapiens

The compound results in decreased phosphorylation of protein:
- AKT1 (PMID 27411387)

Interactions in context:
- Acetylcysteine inhibits the reaction [the compound results in decreased phosphorylation of AKT1 protein] (PMID 27411387)

Effects on cell and tissue processes:
- 2,3,5-trimethyl-6-(12-hydroxy-5,10-dodecadiynyl)-1,4-benzoquinone inhibits the reaction [the compound results in decreased cellular metabolic process], in Hypopharynx, Cell Line, Tumor (PMID 27411387)
- 2,3,5-trimethyl-6-(12-hydroxy-5,10-dodecadiynyl)-1,4-benzoquinone inhibits the reaction [the compound results in decreased cellular metabolic process], in Larynx, Cell Line, Tumor (PMID 27411387)
- Acetylcysteine inhibits the reaction [the compound results in decreased cellular metabolic process], in Hypopharynx, Cell Line, Tumor (PMID 27411387)
- Acetylcysteine inhibits the reaction [the compound results in decreased cellular metabolic process], in Larynx, Cell Line, Tumor (PMID 27411387)
- ALOX5 protein affects the reaction [the compound results in decreased cellular metabolic process], in Larynx, Cell Line, Tumor (PMID 27411387)
- ALOX5 protein promotes the reaction [the compound results in decreased cellular metabolic process], in Hypopharynx, Cell Line, Tumor (PMID 27411387)
- ebselen inhibits the reaction [the compound results in decreased cellular metabolic process], in Hypopharynx, Cell Line, Tumor (PMID 27411387)
- ebselen inhibits the reaction [the compound results in decreased cellular metabolic process], in Larynx, Cell Line, Tumor (PMID 27411387)
- FAAH protein inhibits the reaction [the compound results in decreased cellular metabolic process], in Hypopharynx, Cell Line, Tumor (PMID 27411387)
- FAAH protein inhibits the reaction [the compound results in decreased cellular metabolic process], in Larynx, Cell Line, Tumor (PMID 27411387)
- Glutathione inhibits the reaction [the compound results in decreased cellular metabolic process], in Hypopharynx, Cell Line, Tumor (PMID 27411387)
- Glutathione inhibits the reaction [the compound results in decreased cellular metabolic process], in Larynx, Cell Line, Tumor (PMID 27411387)
- the compound results in decreased cellular metabolic process, in Hypopharynx, Cell Line, Tumor (PMID 27411387)
- the compound results in decreased cellular metabolic process, in Larynx, Cell Line, Tumor (PMID 27411387)
- zileuton inhibits the reaction [the compound results in decreased cellular metabolic process], in Hypopharynx, Cell Line, Tumor (PMID 27411387)
- zileuton inhibits the reaction [the compound results in decreased cellular metabolic process], in Larynx, Cell Line, Tumor (PMID 27411387)
- ALOX5 protein affects the reaction [[the compound affects reactive oxygen species metabolic process] which results in increased abundance of Reactive Oxygen Species], in Larynx, Cell Line, Tumor, Intracellular Space (PMID 27411387)
- ALOX5 protein promotes the reaction [[the compound affects reactive oxygen species metabolic process] which results in increased abundance of Reactive Oxygen Species], in Hypopharynx, Cell Line, Tumor, Intracellular Space (PMID 27411387)
- the compound affects reactive oxygen species metabolic process, in Hypopharynx, Cell Line, Tumor, Intracellular Space (PMID 27411387)
- the compound affects reactive oxygen species metabolic process, in Larynx, Cell Line, Tumor, Intracellular Space (PMID 27411387)
- [the compound affects reactive oxygen species metabolic process] which results in increased abundance of Reactive Oxygen Species, in Hypopharynx, Cell Line, Tumor, Intracellular Space (PMID 27411387)
- [the compound affects reactive oxygen species metabolic process] which results in increased abundance of Reactive Oxygen Species, in Larynx, Cell Line, Tumor, Intracellular Space (PMID 27411387)

Compound: N-arachidonoylalanine (MeSH C483476)
